Pathway figure: Signaling pathways of sarco-KATP and mito-KATP channels in skeletal muscle
Paper: ATP Sensitive Potassium Channels in the Skeletal Muscle Function: Involvement of the KCNJ11(Kir6.2) Gene in the Determination of Mechanical Warner Bratzer Shear Force. Domenico Tricarico, et al. Front Physiol. 2016;7:167. PMC4862255, F1

Caption: Signaling pathways of sarco-KATP and mito-KATP channels in skeletal muscle. Hypoxia-induced lowering of ATP/ADP/AMP ratio activates mito-KATP channel with mito-swelling, inhibition of succinic dehydrogenase(SDH) of complex II, ATP synthesis, inhibition of glycogen-synthase-kinase-3beta(GSK3β), closure of the mitochondrial permeability transition pore(MPTP). The high ATP/ADP/AMP ratio activates the phosphatidylinositol-3 kinase/protein kinase B /mammalian target of rapamycin complex1(mtorC1) (PI3K/Akt/mtorC1) pathway. The AMP-activated protein-kinase(AMPK) inhibits mtorC1 and activates forkhead box protein O(FOXO). The lowering of ATP/ADP ratio following fatigue activates the sarco-KATP channels with improved post-fatigue recovery. In slow twitch fibers, protein kinase C(PKC) and extracellular signal-regulated kinases(ERK) may activates sarco-KATP and mito-KATP channels with cytoprotection. Continuous line indicates activation, dashed line inhibition.
